AMHR2: pathway-derived functional interactions
Reactome functional interaction network. Organism: Homo sapiens.

- AMHR2 acts on [activation] SMAD1, SMAD5, SMAD9.
- AMHR2 is functionally linked, without direction, to [same complex, shared input] ACVR1, AMH.
- AMHR2 is functionally linked, without direction, to [shared input] FKBP1A.